Organism: Homo sapiens

Receptors in cell-cell communication lists:
- CX3CR1 (CX3C chemokine receptor 1): listed by Kirouac 2010

Ligand: CX3CL1 (Fractalkine)